Text mining of the figure suggests these Homo sapiens genes: SMAD4, SMAD2, DBP

Caption: TGFβsignaling pathway in male Schistosoma mansoni showing signaling from the female to the male that contributes to parasite pairing (based on experimental data). The cartoon depicts surface-exposed tegument of the gynecophoric canal. SmTGFβtype II receptor (RII) binds a parasite or a host TGFβ ligand (SmInAct, hTGFβ1). The ligand/RII complex triggers the interaction with a type I receptor (RIA; SmTβRI), phosphorylates and activates it. The activated type I receptor relays the signal down to a R-Smad (RIA to SmSmad2), where the SmSmad2 is activated via phosphorylation. The activated SmSmad2 interacts with the co-Smad (SmSmad4) in the subtegument. The SmSmad complex translocates to the nucleus of the sub-tegumental cell, binds nuclear partners and the assembled transcription complex binds to the Smad binding element in the promoter of the target gene (SmGCP) and regulates target gene transcription. The SmGCP transcript is translated and the protein transported to the surface of the gynecophoric canal where it facilitates worm pairing. See text and [, , ] for further details.(modified from []).
Paper: Signal Transduction Regulates Schistosome Reproductive Biology. Philip T. LoVerde, et al. Curr Opin Microbiol. ;12(4):422-428. PMC2740793, F2
Pathway figure: TGFB signaling pathway
